adrb2b (ZFIN:ZDB-GENE-070410-32)
GO-CAM causal activity model. Organism: Danio rerio.

Annotated activities:
- adrb2b acts causally upstream of or within regulation of heart rate [mutant phenotype: PMID 21490253]